Automatic matches of the figure's words to Homo sapiens gene names (unchecked): SMAD1, ACVR1, ACVRL1, BMPR1B, BMPR1A, SMAD4, SMAD5, TRAF6, TRAF4
Automatic matches of the figure's words to Mus musculus gene names (unchecked): Actr2, Smad1, Acvr1, Acvrl1, Bmpr1b, Bmpr1a, Smad4, Smad5, Traf6, Traf4

Caption: Signaling pathway of BMPs. Simplified schematic representation of the BMP signaling pathway. Members of the BMP family bind to serine/threonine receptors that are composed of type I and type II receptors which form heteromeric complexes. The signaling pathway can be divided into the canonical pathway and the non-canonical pathway. In the canonical pathway, also known as the SMAD-dependent pathway, SMAD1/5/8 proteins are phosphorylated and form complexes with a common SMAD4. In the non-canonical pathway, BMPs signal without the involvement of SMAD proteins. Created with BioRender.com.
Paper: Regulation of the Immune System in Health and Disease by Members of the Bone Morphogenetic Protein Family. Tommaso Sconocchia, et al. Front Immunol. 2021;12:802346. PMC8674571, F1
Pathway figure: The Immune System in Health and Disease by Members of the Bone Morphogenetic Protein Family
